Reaction: erythromycin A + O2 = H(+) + erythromycin E + H2O
Mass and charge balanced.
Compounds:
- erythromycin A (MNXM1363597; chebi:64268), C37H68NO13, charge 1, SMILES CC[C@H]1OC(=O)[C@H](C)[C@@H](O[C@H]2C[C@@](C)(OC)[C@@H](O)[C@H](C)O2)[C@H](C)[C@@H](O[C@@H]2O[C@H](C)C[C@H]([NH+](C)C)[C@H]2O)[C@](C)(O)C[C@@H](C)C(=O)[C@H](C)[C@@H](O)[C@]1(C)O
- O2 (MNXM735438; chebi:15379), O2, charge 0, SMILES O=O
- H(+) (MNXM1; mnx:PROTON), H, charge 1, SMILES [H+]
- erythromycin E (MNXM737674; chebi:28239), C37H65NO14, charge 0, SMILES CC[C@H]1OC(=O)[C@@H]2CO[C@@]3(C[C@@](C)(OC)[C@@H](O)[C@H](C)O3)O[C@H]2[C@H](C)[C@@H](O[C@@H]2O[C@H](C)C[C@H](N(C)C)[C@H]2O)[C@](C)(O)C[C@@H](C)C(=O)[C@H](C)[C@@H](O)[C@]1(C)O
- H2O (WATER; mnx:WATER), H2O, charge 0, SMILES [H]O[H]

The same reaction in each source database:
- KEGG: Erythromycin + Oxygen <=> Erythromycin E + H2O
- ModelSEED: O2 + Abomacetin = H2O + Erythromycin E

Names: R05519

Source identifiers: KEGG R05519, ModelSEED rxn03808
MetaNetX MNXR109652
